anthrax toxin
Mus musculus, Comparative Toxicogenomics Database, MeSH C030325

Anthrax toxin results in increased cleavage of protein:
- Casp1, Map2k1, Map2k3 (PMID 24337744)

Interactions in context:
- Acetylcysteine inhibits the reaction [Arsenic Trioxide inhibits the reaction [anthrax toxin results in increased cleavage of CASP1 protein]] (PMID 24337744)
- Arsenic Trioxide inhibits the reaction [anthrax toxin results in increased cleavage of CASP1 protein] (PMID 24337744)
- sodium arsenite inhibits the reaction [anthrax toxin results in increased cleavage of CASP1 protein] (PMID 24337744)
- anthrax toxin results in increased secretion of and results in increased cleavage of IL1B protein (PMID 24337744)
- Arsenic Trioxide inhibits the reaction [anthrax toxin results in increased secretion of and results in increased cleavage of IL1B protein] (PMID 24337744)
- sodium arsenite inhibits the reaction [anthrax toxin results in increased secretion of and results in increased cleavage of IL1B protein] (PMID 24337744)

Effects on cell and tissue processes:
- Acetylcysteine inhibits the reaction [Arsenic Trioxide inhibits the reaction [anthrax toxin results in increased pyroptosis]], in Macrophages, Cell Line (PMID 24337744)
- anthrax toxin results in increased pyroptosis, in Bone Marrow, Cells, Cultured (PMID 24337744)
- anthrax toxin results in increased pyroptosis, in Macrophages, Cell Line (PMID 24337744)
- arsenic trichloride inhibits the reaction [anthrax toxin results in increased pyroptosis], in Bone Marrow, Cells, Cultured (PMID 24337744)
- arsenic trichloride inhibits the reaction [anthrax toxin results in increased pyroptosis], in Macrophages, Cell Line (PMID 24337744)
- Arsenic Trioxide inhibits the reaction [anthrax toxin results in increased pyroptosis], in Bone Marrow, Cells, Cultured (PMID 24337744)
- Arsenic Trioxide inhibits the reaction [anthrax toxin results in increased pyroptosis], in Macrophages, Cell Line (PMID 24337744)
- sodium arsenite inhibits the reaction [anthrax toxin results in increased pyroptosis], in Bone Marrow, Cells, Cultured (PMID 24337744)
- sodium arsenite inhibits the reaction [anthrax toxin results in increased pyroptosis], in Macrophages, Cell Line (PMID 24337744)
